Converter Phenotype: A New Profile That Is Not Exclusive to Taxanes
Converter Phenotype: A New Profile That Is Not Exclusive to Taxanes. Teodorikez Wilfox Jimenez-Rodriguez, et al. Front Allergy. 2021;2:785259. PMC8974675, F1

Possible mechanisms involved in the appearance of the converter phenotype. 1 Interleukins released after antigen presentation and lymphocyte differentiation to CD4+ Th1 and Th2 may be related to the occurrence of non-immediate reactions. 2 Th1 polarization. 3 Th2 polarization. 4 The pathway by which macrophages and monocytes are activated in cytokine release reactions is not entirely clear. On the one hand, it could be a non-predominant activation of Th1 that would allow these cells to discharge a large amount of cytokines responsible for the symptoms and, on the other hand, mast cells would establish a bridge with these and other cells of the innate immune system by releasing more cytokines that would amplify the immune response and contribute to symptoms.

Automatic matches of the figure's words to Mus musculus gene names (unchecked): Cd40, Cd4, Il31
